Relations of Homo sapiens ACSL4 in KEGG, through Pathway Commons
The pairs below are inferred automatically from reactions and complexes. Any citations are for those, not for the pair itself.

ACSL4 catalyses a step that follows the step catalysed by AACS [PMID 10843999, 12623130, 15292367]; AARS2; ACOT12 [PMID 238571, 2901103, 6109001, 10843999, 11696000, 11889465 and 19 more]; ADPRM; AK3 [PMID 9784915, 10479480, 10675551, 11485571, 11707336]; AWAT2 [PMID 11889465, 12525535, 15220349, 15671038, 16106050, 18003621 and 3 more]; CARNS1; CARS2; CHAT [PMID 1339386, 10861222, 11889465, 12525535, 15292367, 18003621 and 1 more]; DARS1; DLAT; ENTPD3 [PMID 7592562, 9784915, 10479480, 10675551, 11707336, 11923312 and 3 more]; FARSA; FHIT; GARS1; GCAT [PMID 2263504, 9784915, 10479480, 10675551, 10712613, 11707336]; GNPAT [PMID 8186247, 9459311, 9784915, 10479480, 10553003, 10675551 and 8 more]; GNPNAT1 [PMID 11889465, 12525535, 15292367, 18003621, 18675810, 28193492]; HARS2; IARS1; IARS2; KARS1; LARS2; LPCAT3 [PMID 11889465, 12525535, 16243729, 16704971, 16864775, 17182612 and 8 more]; LPGAT1 [PMID 11889465, 12525535, 15485873, 16243729, 16704971, 16864775 and 3 more].
ACSL4 catalyses a step that follows the step catalysed by MARS1; MBOAT1 [PMID 11889465, 12525535, 18003621, 18195019, 18287005, 18458083 and 4 more]; MBOAT7 [PMID 11889465, 12525535, 18003621, 18094042, 18772128, 28193492]; NARS1; NUDT12 [PMID 3741411, 6884990, 10884298, 12239217, 12543708, 15026425 and 1 more]; NUDT2 [PMID 7767787, 9479504, 15292367]; NUDT5 [PMID 10567213, 10722730, 12717453, 15292367]; NUDT9; PARS2; PDE10A [PMID 8884271, 9210593, 9419816, 10725373, 10872825, 10906126 and 14 more]; PDE11A [PMID 8884271, 9210593, 9419816, 10725373, 10872825, 10906126 and 14 more]; PDE1A; PDE1B [PMID 8884271, 9210593, 9419816, 10725373, 10872825, 10906126 and 14 more]; PDE1C [PMID 8884271, 9210593, 9419816, 10725373, 10872825, 10906126 and 14 more]; PDE2A; PDE3A [PMID 8884271, 9210593, 9419816, 10725373, 10872825, 10906126 and 14 more]; PDE3B; PDE4A [PMID 8884271, 9210593, 9419816, 10725373, 10872825, 10906126 and 14 more]; PDE4B [PMID 8884271, 9210593, 9419816, 10725373, 10872825, 10906126 and 14 more]; PDE4C; PDE4D [PMID 8884271, 9210593, 9419816, 10725373, 10872825, 10906126 and 14 more]; PDE5A; PDE6A; PDE6B; PDE6C.
ACSL4 catalyses a step that follows the step catalysed by PDE6D; PDE6G; PDE6H; PDE7A; PDE7B [PMID 8884271, 9210593, 9419816, 10725373, 10872825, 10906126 and 14 more]; PDE8A; PDE8B [PMID 8884271, 9210593, 9419816, 10725373, 10872825, 10906126 and 14 more]; PDE9A; PNPLA4; RARS1; RARS2; SARS1; SARS2; SOAT1 [PMID 8049197, 8407899, 9756920, 9784915, 10438503, 10479480 and 9 more]; TAFAZZIN; TARS2; VARS1; WARS2; YARS2.
ACSL4 catalyses a step that precedes the step catalysed by AACS [PMID 10843999, 12623130, 15292367]; AASDHPPT; AWAT2 [PMID 15220349, 15671038, 16106050, 24799687, 28096191, 28193492]; CARNS1; DLAT; GCAT [PMID 9784915, 10479480, 10675551, 10712613, 11707336]; SOAT1.